A KEGG ortholog group

Reactions catalysed:
- L-Serine <=> Pyruvate + Ammonia (R00220)
- L-Serine <=> Dehydroalanine + H2O (R00590)
- L-Threonine <=> 2-Oxobutanoate + Ammonia (R00996)

Pathways:
- Glycine, serine and threonine metabolism (map00260)
- Cysteine and methionine metabolism (map00270)
- Valine, leucine and isoleucine biosynthesis (map00290)
- Metabolic pathways (map01100)
- Biosynthesis of secondary metabolites (map01110)
- Carbon metabolism (map01200)
- Biosynthesis of amino acids (map01230)

Modules:
- Isoleucine biosynthesis, threonine => 2-oxobutanoate => isoleucine (M00570)

Functional classification:
- Enzymes > 4. Lyases > 4.3  Carbon-nitrogen lyases > 4.3.1  Ammonia-lyases > 4.3.1.17  L-serine ammonia-lyase
- Enzymes > 4. Lyases > 4.3  Carbon-nitrogen lyases > 4.3.1  Ammonia-lyases > 4.3.1.19  threonine ammonia-lyase

The ortholog described above: L-serine/L-threonine ammonia-lyase
KEGG ortholog K17989
Symbol: SDS, SDH, CHA1
EC: 4.3.1.17, 4.3.1.19

Genes in model organisms:
- Homo sapiens (human): SDS, SDSL
- Mus musculus (house mouse): Sds, Sdsl
- Saccharomyces cerevisiae (budding yeast): CHA1
- Rattus norvegicus (rat): Sds, Sdsl
- Danio rerio (zebrafish): sdsl

Cross-references:
- COG: COG1171
- GO: 0003941 0004794

References:
- Sun L et al. Crystal structure of the pyridoxal-5'-phosphate-dependent serine dehydratase from human liver. Protein Sci 14:791-8 (2005) doi:10.1110/ps.041179105
- Bornaes C et al. Serine and threonine catabolism in Saccharomyces cerevisiae: the CHA1 polypeptide is homologous with other serine and threonine dehydratases. Genetics 131:531-9 (1992) PMID:1628804
